Pathway figure: Comparison of metabolites and transcripts in glycolysis, tricarboxylic acid (TCA) cycle, and pH-regulating pathways between the wild type (WT) and the stop1 mutant
Paper: STOP1 Regulates Multiple Genes That Protect Arabidopsis from Proton and Aluminum Toxicities. Yoshiharu Sawaki, et al. Plant Physiol. 2009 May;150(1):281-294. PMC2675709, F5
Candidate Homo sapiens genes, from OCR of the figure and alias matching: ME1, ME2, GAD1

Caption: Comparison of metabolites and transcripts in glycolysis, tricarboxylic acid (TCA) cycle, and pH-regulating pathways between the wild type (WT) and the stop1 mutant. Seedlings of the wild type and the stop1 mutant were grown for 10 d in stress-free control conditions, then transferred to low-pH (pH 4.5) solution and incubated for 24 h. The transcriptomes of the stop1 mutant and the wild type on the pathway (222 genes in Supplemental Table S3) were compared, while the metabolomes were compared between STOP1-KO and the wild type. Determined metabolites are shown in colored boxes, and the ratio of STOP1-KO to the wild type is indicated by color as shown at top right. Among the genes with intensities greater than 1,000, relatively more down-regulated (stop1 mutant/wild type < 0.8) or up-regulated (stop1 mutant/wild type > 1.25) genes than others are indicated in italics with the means of FC in parentheses (Supplemental Table S3). Asterisks show significant difference from FC = 1 (t test, P < 0.05). Transcript levels of selected genes in the wild type, the stop1 mutant, and STOP1-KO at pH 4.5 for 24 h are shown in small panels. Different letters in the small panels indicate significant differences by lsd test (P = 0.05). GABA shunt and biochemical pH stat pathways are emphasized by blue color.
